Malonyl-CoA biosynthesis in Methylobacterium nodulans (strain LMG 21967 / CNCM I-2342 / ORS 2060)

Class: Lipid metabolism

Sub-pathway: malonyl-CoA from acetyl-CoA
Step 1 of 1: Acetyl-coenzyme A carboxylase carboxyl transferase subunit alpha, gene accA (Mnod_4594), UniProt B8ID69, EC 2.1.3.15
  N(6)-carboxybiotinyl-L-lysyl-[protein] + acetyl-CoA = N(6)-biotinyl-L-lysyl-[protein] + malonyl-CoA [RHEA:54728]
  Location: Cytoplasm
  Evidence for the pathway: by sequence model
Step 1 of 1: Acetyl-coenzyme A carboxylase carboxyl transferase subunit beta, gene accD (Mnod_1622), UniProt B8IPW2, EC 2.1.3.15
  N(6)-carboxybiotinyl-L-lysyl-[protein] + acetyl-CoA = N(6)-biotinyl-L-lysyl-[protein] + malonyl-CoA [RHEA:54728]
  Location: Cytoplasm
  Evidence for the pathway: by sequence model
